Curated lipid reactions of one Rattus norvegicus enzyme (SwissLipids):

1. CMP-N-acetyl-beta-neuraminate + Ganglioside GA1 => CMP(2-) + H+ + Ganglioside GM1b (RHEA:48245)
2. CMP-N-acetyl-beta-neuraminate + Ganglioside GM1 (d18:1(4E)/18:0) => H+ + CMP(2-) + Ganglioside GD1a (d18:1(4E)/18:0) (RHEA:48249)
3. Ganglioside GA1 (d18:1) + CMP-N-acetyl-beta-neuraminate => Ganglioside GM1b (d18:1) + H+ + CMP(2-) (RHEA:47561)

This is St3gal2 (CMP-N-acetylneuraminate-beta-galactosamide-alpha-2,3-sialyltransferase 2, Q11205), Rattus norvegicus.